Regulated entity: GNAZ (part 3 of 3)
Type: protein
Organism: Homo sapiens
Identifier: P19086
Protein name: Guanine nucleotide-binding protein G(z) subunit alpha

Curated causal relations that act on it:
1. LTB4R2 (Leukotriene B4 receptor 2) up-regulates the activity of GNAZ by binding.
  Evidence (PMID 35302493; Homo sapiens, HEK-293A cell; Subtype(s): Gz; Source: Bouvier; Cell line: HEK293T (Bouvier); % of 1' G protein subtype (GproteinDb merged): 76%): This study describes the development and validation of a genetically encoded ebBRET-based biosensor platform allowing live-cell mapping of GPCR-G protein coupling preferences covering 12 heterotrimeric G proteins. Profiling of 100 therapeutically relevant human GPCRs resulted in 1500 pathway-specific concentration-response curves and revealed a great diversity of coupling profiles ranging from exquisite selectivity to broad promiscuity.In our dataset, which is the first using unmodified GPCRs and Gα proteins (except for Gs), 29% of the receptors coupled to only one family, whereas others displayed more promiscuity by coupling to 2, 3, or 4 families (36%, 25%, and 10%, respectively).
2. MC3R (Melanocortin receptor 3) up-regulates the activity of GNAZ by binding.
  Evidence (PMID 31160049; Homo sapiens, HEK-293A cell; GPCR-Ga dataset): Here we systematically quantified ligand-induced interactions between 148 GPCRs and all 11 unique G alpha subunit C-termini. For each receptor, we probed chimeric G alpha subunit activation via a transforming growth factor-alpha (TGF alpha) shedding response in HEK293 cells lacking endogenous Gq/11- and G12/13- signaling.   We defined positive coupling if any member of the subfamily scored LogRAi ≥ -1 and negative coupling if all of the members scored LogRAi < -1 (Figure 3A-B). ROC analysis gives AUC = 0.78 (Figure S4A) when considering high-confidence known coupling data and suggested a threshold of LogRAi ≥ -1.0 for defining true couplings.   The score associated to this interaction has a LogRAi ≥ -1.0.
  Evidence (PMID 35302493; Homo sapiens, HEK-293A cell; Subtype(s): Gz; Source: Bouvier; Cell line: HEK293T (Bouvier); % of 1' G protein subtype (GproteinDb merged): 75%): This study describes the development and validation of a genetically encoded ebBRET-based biosensor platform allowing live-cell mapping of GPCR-G protein coupling preferences covering 12 heterotrimeric G proteins. Profiling of 100 therapeutically relevant human GPCRs resulted in 1500 pathway-specific concentration-response curves and revealed a great diversity of coupling profiles ranging from exquisite selectivity to broad promiscuity.In our dataset, which is the first using unmodified GPCRs and Gα proteins (except for Gs), 29% of the receptors coupled to only one family, whereas others displayed more promiscuity by coupling to 2, 3, or 4 families (36%, 25%, and 10%, respectively).
3. MC4R (Melanocortin receptor 4) up-regulates the activity of GNAZ by binding.
  Evidence (PMID 31160049; Homo sapiens, HEK-293A cell; GPCR-Ga dataset): Here we systematically quantified ligand-induced interactions between 148 GPCRs and all 11 unique G alpha subunit C-termini. For each receptor, we probed chimeric G alpha subunit activation via a transforming growth factor-alpha (TGF alpha) shedding response in HEK293 cells lacking endogenous Gq/11- and G12/13- signaling.   We defined positive coupling if any member of the subfamily scored LogRAi ≥ -1 and negative coupling if all of the members scored LogRAi < -1 (Figure 3A-B). ROC analysis gives AUC = 0.78 (Figure S4A) when considering high-confidence known coupling data and suggested a threshold of LogRAi ≥ -1.0 for defining true couplings.   The score associated to this interaction has a LogRAi ≥ -1.0.
4. MC5R (Melanocortin receptor 5) up-regulates the activity of GNAZ by binding.
  Evidence (PMID 31160049; Homo sapiens, HEK-293A cell; GPCR-Ga dataset): Here we systematically quantified ligand-induced interactions between 148 GPCRs and all 11 unique G alpha subunit C-termini. For each receptor, we probed chimeric G alpha subunit activation via a transforming growth factor-alpha (TGF alpha) shedding response in HEK293 cells lacking endogenous Gq/11- and G12/13- signaling.   We defined positive coupling if any member of the subfamily scored LogRAi ≥ -1 and negative coupling if all of the members scored LogRAi < -1 (Figure 3A-B). ROC analysis gives AUC = 0.78 (Figure S4A) when considering high-confidence known coupling data and suggested a threshold of LogRAi ≥ -1.0 for defining true couplings.   The score associated to this interaction has a LogRAi ≥ -1.0.
5. MRGPRX1 (Mas-related G protein-coupled receptor member X1) up-regulates the activity of GNAZ by binding.
  Evidence (PMID 31160049; Homo sapiens, HEK-293A cell; GPCR-Ga dataset): Here we systematically quantified ligand-induced interactions between 148 GPCRs and all 11 unique G alpha subunit C-termini. For each receptor, we probed chimeric G alpha subunit activation via a transforming growth factor-alpha (TGF alpha) shedding response in HEK293 cells lacking endogenous Gq/11- and G12/13- signaling.   We defined positive coupling if any member of the subfamily scored LogRAi ≥ -1 and negative coupling if all of the members scored LogRAi < -1 (Figure 3A-B). ROC analysis gives AUC = 0.78 (Figure S4A) when considering high-confidence known coupling data and suggested a threshold of LogRAi ≥ -1.0 for defining true couplings.   The score associated to this interaction has a LogRAi ≥ -1.0.
6. MRGPRX2 (Mas-related G protein-coupled receptor member X2) up-regulates the activity of GNAZ by binding.
  Evidence (PMID 31160049; Homo sapiens, HEK-293A cell; GPCR-Ga dataset): Here we systematically quantified ligand-induced interactions between 148 GPCRs and all 11 unique G alpha subunit C-termini. For each receptor, we probed chimeric G alpha subunit activation via a transforming growth factor-alpha (TGF alpha) shedding response in HEK293 cells lacking endogenous Gq/11- and G12/13- signaling.   We defined positive coupling if any member of the subfamily scored LogRAi ≥ -1 and negative coupling if all of the members scored LogRAi < -1 (Figure 3A-B). ROC analysis gives AUC = 0.78 (Figure S4A) when considering high-confidence known coupling data and suggested a threshold of LogRAi ≥ -1.0 for defining true couplings.   The score associated to this interaction has a LogRAi ≥ -1.0.
7. MTNR1A (Melatonin receptor type 1A) up-regulates the activity of GNAZ by binding.
  Evidence (PMID 31160049; Homo sapiens, HEK-293A cell; GPCR-Ga dataset): Here we systematically quantified ligand-induced interactions between 148 GPCRs and all 11 unique G alpha subunit C-termini. For each receptor, we probed chimeric G alpha subunit activation via a transforming growth factor-alpha (TGF alpha) shedding response in HEK293 cells lacking endogenous Gq/11- and G12/13- signaling.   We defined positive coupling if any member of the subfamily scored LogRAi ≥ -1 and negative coupling if all of the members scored LogRAi < -1 (Figure 3A-B). ROC analysis gives AUC = 0.78 (Figure S4A) when considering high-confidence known coupling data and suggested a threshold of LogRAi ≥ -1.0 for defining true couplings.   The score associated to this interaction has a LogRAi ≥ -1.0.
8. MTNR1B (Melatonin receptor type 1B) up-regulates the activity of GNAZ by binding.
  Evidence (PMID 31160049; Homo sapiens, HEK-293A cell; GPCR-Ga dataset): Here we systematically quantified ligand-induced interactions between 148 GPCRs and all 11 unique G alpha subunit C-termini. For each receptor, we probed chimeric G alpha subunit activation via a transforming growth factor-alpha (TGF alpha) shedding response in HEK293 cells lacking endogenous Gq/11- and G12/13- signaling.   We defined positive coupling if any member of the subfamily scored LogRAi ≥ -1 and negative coupling if all of the members scored LogRAi < -1 (Figure 3A-B). ROC analysis gives AUC = 0.78 (Figure S4A) when considering high-confidence known coupling data and suggested a threshold of LogRAi ≥ -1.0 for defining true couplings.   The score associated to this interaction has a LogRAi ≥ -1.0.
9. NMBR (Neuromedin-B receptor) up-regulates the activity of GNAZ by binding.
  Evidence (PMID 31160049; Homo sapiens, HEK-293A cell; GPCR-Ga dataset): Here we systematically quantified ligand-induced interactions between 148 GPCRs and all 11 unique G alpha subunit C-termini. For each receptor, we probed chimeric G alpha subunit activation via a transforming growth factor-alpha (TGF alpha) shedding response in HEK293 cells lacking endogenous Gq/11- and G12/13- signaling.   We defined positive coupling if any member of the subfamily scored LogRAi ≥ -1 and negative coupling if all of the members scored LogRAi < -1 (Figure 3A-B). ROC analysis gives AUC = 0.78 (Figure S4A) when considering high-confidence known coupling data and suggested a threshold of LogRAi ≥ -1.0 for defining true couplings.   The score associated to this interaction has a LogRAi ≥ -1.0.
10. NMUR2 (Neuromedin-U receptor 2) up-regulates the activity of GNAZ by binding.
  Evidence (PMID 31160049; Homo sapiens, HEK-293A cell; GPCR-Ga dataset): Here we systematically quantified ligand-induced interactions between 148 GPCRs and all 11 unique G alpha subunit C-termini. For each receptor, we probed chimeric G alpha subunit activation via a transforming growth factor-alpha (TGF alpha) shedding response in HEK293 cells lacking endogenous Gq/11- and G12/13- signaling.   We defined positive coupling if any member of the subfamily scored LogRAi ≥ -1 and negative coupling if all of the members scored LogRAi < -1 (Figure 3A-B). ROC analysis gives AUC = 0.78 (Figure S4A) when considering high-confidence known coupling data and suggested a threshold of LogRAi ≥ -1.0 for defining true couplings.   The score associated to this interaction has a LogRAi ≥ -1.0.
11. NPFFR1 (Neuropeptide FF receptor 1) up-regulates the activity of GNAZ by binding.
  Evidence (PMID 35302493; Homo sapiens, HEK-293A cell; Subtype(s): Gz; Source: Bouvier; Cell line: HEK293T (Bouvier); % of 1' G protein subtype (GproteinDb merged): 100%): This study describes the development and validation of a genetically encoded ebBRET-based biosensor platform allowing live-cell mapping of GPCR-G protein coupling preferences covering 12 heterotrimeric G proteins. Profiling of 100 therapeutically relevant human GPCRs resulted in 1500 pathway-specific concentration-response curves and revealed a great diversity of coupling profiles ranging from exquisite selectivity to broad promiscuity.In our dataset, which is the first using unmodified GPCRs and Gα proteins (except for Gs), 29% of the receptors coupled to only one family, whereas others displayed more promiscuity by coupling to 2, 3, or 4 families (36%, 25%, and 10%, respectively).
  Evidence (PMID 31160049; Homo sapiens, HEK-293A cell; GPCR-Ga dataset): Here we systematically quantified ligand-induced interactions between 148 GPCRs and all 11 unique G alpha subunit C-termini. For each receptor, we probed chimeric G alpha subunit activation via a transforming growth factor-alpha (TGF alpha) shedding response in HEK293 cells lacking endogenous Gq/11- and G12/13- signaling.   We defined positive coupling if any member of the subfamily scored LogRAi ≥ -1 and negative coupling if all of the members scored LogRAi < -1 (Figure 3A-B). ROC analysis gives AUC = 0.78 (Figure S4A) when considering high-confidence known coupling data and suggested a threshold of LogRAi ≥ -1.0 for defining true couplings.   The score associated to this interaction has a LogRAi ≥ -1.0.
12. NPFFR2 (Neuropeptide FF receptor 2) up-regulates the activity of GNAZ by binding.
  Evidence (PMID 31160049; Homo sapiens, HEK-293A cell; GPCR-Ga dataset): Here we systematically quantified ligand-induced interactions between 148 GPCRs and all 11 unique G alpha subunit C-termini. For each receptor, we probed chimeric G alpha subunit activation via a transforming growth factor-alpha (TGF alpha) shedding response in HEK293 cells lacking endogenous Gq/11- and G12/13- signaling.   We defined positive coupling if any member of the subfamily scored LogRAi ≥ -1 and negative coupling if all of the members scored LogRAi < -1 (Figure 3A-B). ROC analysis gives AUC = 0.78 (Figure S4A) when considering high-confidence known coupling data and suggested a threshold of LogRAi ≥ -1.0 for defining true couplings.   The score associated to this interaction has a LogRAi ≥ -1.0.
  Evidence (PMID 35302493; Homo sapiens, HEK-293A cell; Subtype(s): Gz; Source: Bouvier; Cell line: HEK293T (Bouvier); % of 1' G protein subtype (GproteinDb merged): 100%): This study describes the development and validation of a genetically encoded ebBRET-based biosensor platform allowing live-cell mapping of GPCR-G protein coupling preferences covering 12 heterotrimeric G proteins. Profiling of 100 therapeutically relevant human GPCRs resulted in 1500 pathway-specific concentration-response curves and revealed a great diversity of coupling profiles ranging from exquisite selectivity to broad promiscuity.In our dataset, which is the first using unmodified GPCRs and Gα proteins (except for Gs), 29% of the receptors coupled to only one family, whereas others displayed more promiscuity by coupling to 2, 3, or 4 families (36%, 25%, and 10%, respectively).
13. NPY1R (Neuropeptide Y receptor type 1) up-regulates the activity of GNAZ by binding.
  Evidence (PMID 35302493; Homo sapiens, HEK-293A cell; Subtype(s): Gz; Source: Bouvier; Cell line: HEK293T (Bouvier); % of 1' G protein subtype (GproteinDb merged): 100%): This study describes the development and validation of a genetically encoded ebBRET-based biosensor platform allowing live-cell mapping of GPCR-G protein coupling preferences covering 12 heterotrimeric G proteins. Profiling of 100 therapeutically relevant human GPCRs resulted in 1500 pathway-specific concentration-response curves and revealed a great diversity of coupling profiles ranging from exquisite selectivity to broad promiscuity.In our dataset, which is the first using unmodified GPCRs and Gα proteins (except for Gs), 29% of the receptors coupled to only one family, whereas others displayed more promiscuity by coupling to 2, 3, or 4 families (36%, 25%, and 10%, respectively).
14. NPY5R (Neuropeptide Y receptor type 5) up-regulates the activity of GNAZ by binding.
  Evidence (PMID 35302493; Homo sapiens, HEK-293A cell; Subtype(s): Gz; Source: Bouvier; Cell line: HEK293T (Bouvier); % of 1' G protein subtype (GproteinDb merged): 92%): This study describes the development and validation of a genetically encoded ebBRET-based biosensor platform allowing live-cell mapping of GPCR-G protein coupling preferences covering 12 heterotrimeric G proteins. Profiling of 100 therapeutically relevant human GPCRs resulted in 1500 pathway-specific concentration-response curves and revealed a great diversity of coupling profiles ranging from exquisite selectivity to broad promiscuity.In our dataset, which is the first using unmodified GPCRs and Gα proteins (except for Gs), 29% of the receptors coupled to only one family, whereas others displayed more promiscuity by coupling to 2, 3, or 4 families (36%, 25%, and 10%, respectively).
15. OPRD1 (Delta-type opioid receptor) up-regulates the activity of GNAZ by binding.
  Evidence (PMID 35302493; Homo sapiens, HEK-293A cell; Subtype(s): Gz; Source: Bouvier; Cell line: HEK293T (Bouvier); % of 1' G protein subtype (GproteinDb merged): 100%): This study describes the development and validation of a genetically encoded ebBRET-based biosensor platform allowing live-cell mapping of GPCR-G protein coupling preferences covering 12 heterotrimeric G proteins. Profiling of 100 therapeutically relevant human GPCRs resulted in 1500 pathway-specific concentration-response curves and revealed a great diversity of coupling profiles ranging from exquisite selectivity to broad promiscuity.In our dataset, which is the first using unmodified GPCRs and Gα proteins (except for Gs), 29% of the receptors coupled to only one family, whereas others displayed more promiscuity by coupling to 2, 3, or 4 families (36%, 25%, and 10%, respectively).
16. OPRK1 (Kappa-type opioid receptor) up-regulates the activity of GNAZ by binding.
  Evidence (PMID 31160049; Homo sapiens, HEK-293A cell; GPCR-Ga dataset): Here we systematically quantified ligand-induced interactions between 148 GPCRs and all 11 unique G alpha subunit C-termini. For each receptor, we probed chimeric G alpha subunit activation via a transforming growth factor-alpha (TGF alpha) shedding response in HEK293 cells lacking endogenous Gq/11- and G12/13- signaling.   We defined positive coupling if any member of the subfamily scored LogRAi ≥ -1 and negative coupling if all of the members scored LogRAi < -1 (Figure 3A-B). ROC analysis gives AUC = 0.78 (Figure S4A) when considering high-confidence known coupling data and suggested a threshold of LogRAi ≥ -1.0 for defining true couplings.   The score associated to this interaction has a LogRAi ≥ -1.0.
  Evidence (PMID 35302493; Homo sapiens, HEK-293A cell; Subtype(s): Gz; Source: Bouvier; Cell line: HEK293T (Bouvier); % of 1' G protein subtype (GproteinDb merged): 96%): This study describes the development and validation of a genetically encoded ebBRET-based biosensor platform allowing live-cell mapping of GPCR-G protein coupling preferences covering 12 heterotrimeric G proteins. Profiling of 100 therapeutically relevant human GPCRs resulted in 1500 pathway-specific concentration-response curves and revealed a great diversity of coupling profiles ranging from exquisite selectivity to broad promiscuity.In our dataset, which is the first using unmodified GPCRs and Gα proteins (except for Gs), 29% of the receptors coupled to only one family, whereas others displayed more promiscuity by coupling to 2, 3, or 4 families (36%, 25%, and 10%, respectively).
17. OPRL1 (Nociceptin receptor) up-regulates the activity of GNAZ by binding.
  Evidence (PMID 35302493; Homo sapiens, HEK-293A cell; Subtype(s): Gz; Source: Bouvier; Cell line: HEK293T (Bouvier); % of 1' G protein subtype (GproteinDb merged): 100%): This study describes the development and validation of a genetically encoded ebBRET-based biosensor platform allowing live-cell mapping of GPCR-G protein coupling preferences covering 12 heterotrimeric G proteins. Profiling of 100 therapeutically relevant human GPCRs resulted in 1500 pathway-specific concentration-response curves and revealed a great diversity of coupling profiles ranging from exquisite selectivity to broad promiscuity.In our dataset, which is the first using unmodified GPCRs and Gα proteins (except for Gs), 29% of the receptors coupled to only one family, whereas others displayed more promiscuity by coupling to 2, 3, or 4 families (36%, 25%, and 10%, respectively).
  Evidence (PMID 31160049; Homo sapiens, HEK-293A cell; GPCR-Ga dataset): Here we systematically quantified ligand-induced interactions between 148 GPCRs and all 11 unique G alpha subunit C-termini. For each receptor, we probed chimeric G alpha subunit activation via a transforming growth factor-alpha (TGF alpha) shedding response in HEK293 cells lacking endogenous Gq/11- and G12/13- signaling.   We defined positive coupling if any member of the subfamily scored LogRAi ≥ -1 and negative coupling if all of the members scored LogRAi < -1 (Figure 3A-B). ROC analysis gives AUC = 0.78 (Figure S4A) when considering high-confidence known coupling data and suggested a threshold of LogRAi ≥ -1.0 for defining true couplings.   The score associated to this interaction has a LogRAi ≥ -1.0.
18. OPRM1 (Mu-type opioid receptor) up-regulates the activity of GNAZ by binding.
  Evidence (PMID 35302493; Homo sapiens, HEK-293A cell; Subtype(s): Gz; Source: Bouvier; Cell line: HEK293T (Bouvier); % of 1' G protein subtype (GproteinDb merged): 100%): This study describes the development and validation of a genetically encoded ebBRET-based biosensor platform allowing live-cell mapping of GPCR-G protein coupling preferences covering 12 heterotrimeric G proteins. Profiling of 100 therapeutically relevant human GPCRs resulted in 1500 pathway-specific concentration-response curves and revealed a great diversity of coupling profiles ranging from exquisite selectivity to broad promiscuity.In our dataset, which is the first using unmodified GPCRs and Gα proteins (except for Gs), 29% of the receptors coupled to only one family, whereas others displayed more promiscuity by coupling to 2, 3, or 4 families (36%, 25%, and 10%, respectively).
  Evidence (PMID 31160049; Homo sapiens, HEK-293A cell; GPCR-Ga dataset): Here we systematically quantified ligand-induced interactions between 148 GPCRs and all 11 unique G alpha subunit C-termini. For each receptor, we probed chimeric G alpha subunit activation via a transforming growth factor-alpha (TGF alpha) shedding response in HEK293 cells lacking endogenous Gq/11- and G12/13- signaling.   We defined positive coupling if any member of the subfamily scored LogRAi ≥ -1 and negative coupling if all of the members scored LogRAi < -1 (Figure 3A-B). ROC analysis gives AUC = 0.78 (Figure S4A) when considering high-confidence known coupling data and suggested a threshold of LogRAi ≥ -1.0 for defining true couplings.   The score associated to this interaction has a LogRAi ≥ -1.0.
19. OXGR1 (2-oxoglutarate receptor 1) up-regulates the activity of GNAZ by binding.
  Evidence (PMID 31160049; Homo sapiens, HEK-293A cell; GPCR-Ga dataset): Here we systematically quantified ligand-induced interactions between 148 GPCRs and all 11 unique G alpha subunit C-termini. For each receptor, we probed chimeric G alpha subunit activation via a transforming growth factor-alpha (TGF alpha) shedding response in HEK293 cells lacking endogenous Gq/11- and G12/13- signaling.   We defined positive coupling if any member of the subfamily scored LogRAi ≥ -1 and negative coupling if all of the members scored LogRAi < -1 (Figure 3A-B). ROC analysis gives AUC = 0.78 (Figure S4A) when considering high-confidence known coupling data and suggested a threshold of LogRAi ≥ -1.0 for defining true couplings.   The score associated to this interaction has a LogRAi ≥ -1.0.
20. P2RY1 (P2Y purinoceptor 1) up-regulates the activity of GNAZ by binding.
  Evidence (PMID 31160049; Homo sapiens, HEK-293A cell; GPCR-Ga dataset): Here we systematically quantified ligand-induced interactions between 148 GPCRs and all 11 unique G alpha subunit C-termini. For each receptor, we probed chimeric G alpha subunit activation via a transforming growth factor-alpha (TGF alpha) shedding response in HEK293 cells lacking endogenous Gq/11- and G12/13- signaling.   We defined positive coupling if any member of the subfamily scored LogRAi ≥ -1 and negative coupling if all of the members scored LogRAi < -1 (Figure 3A-B). ROC analysis gives AUC = 0.78 (Figure S4A) when considering high-confidence known coupling data and suggested a threshold of LogRAi ≥ -1.0 for defining true couplings.   The score associated to this interaction has a LogRAi ≥ -1.0.
21. P2RY10 (Putative P2Y purinoceptor 10) up-regulates the activity of GNAZ by binding.
  Evidence (PMID 31160049; Homo sapiens, HEK-293A cell; GPCR-Ga dataset): Here we systematically quantified ligand-induced interactions between 148 GPCRs and all 11 unique G alpha subunit C-termini. For each receptor, we probed chimeric G alpha subunit activation via a transforming growth factor-alpha (TGF alpha) shedding response in HEK293 cells lacking endogenous Gq/11- and G12/13- signaling.   We defined positive coupling if any member of the subfamily scored LogRAi ≥ -1 and negative coupling if all of the members scored LogRAi < -1 (Figure 3A-B). ROC analysis gives AUC = 0.78 (Figure S4A) when considering high-confidence known coupling data and suggested a threshold of LogRAi ≥ -1.0 for defining true couplings.   The score associated to this interaction has a LogRAi ≥ -1.0.
22. P2RY11 (P2Y purinoceptor 11) up-regulates the activity of GNAZ by binding.
  Evidence (PMID 31160049; Homo sapiens, HEK-293A cell; GPCR-Ga dataset): Here we systematically quantified ligand-induced interactions between 148 GPCRs and all 11 unique G alpha subunit C-termini. For each receptor, we probed chimeric G alpha subunit activation via a transforming growth factor-alpha (TGF alpha) shedding response in HEK293 cells lacking endogenous Gq/11- and G12/13- signaling.   We defined positive coupling if any member of the subfamily scored LogRAi ≥ -1 and negative coupling if all of the members scored LogRAi < -1 (Figure 3A-B). ROC analysis gives AUC = 0.78 (Figure S4A) when considering high-confidence known coupling data and suggested a threshold of LogRAi ≥ -1.0 for defining true couplings.   The score associated to this interaction has a LogRAi ≥ -1.0.
23. P2RY12 (P2Y purinoceptor 12) up-regulates the activity of GNAZ by binding.
  Evidence (PMID 31160049; Homo sapiens, HEK-293A cell; GPCR-Ga dataset): Here we systematically quantified ligand-induced interactions between 148 GPCRs and all 11 unique G alpha subunit C-termini. For each receptor, we probed chimeric G alpha subunit activation via a transforming growth factor-alpha (TGF alpha) shedding response in HEK293 cells lacking endogenous Gq/11- and G12/13- signaling.   We defined positive coupling if any member of the subfamily scored LogRAi ≥ -1 and negative coupling if all of the members scored LogRAi < -1 (Figure 3A-B). ROC analysis gives AUC = 0.78 (Figure S4A) when considering high-confidence known coupling data and suggested a threshold of LogRAi ≥ -1.0 for defining true couplings.   The score associated to this interaction has a LogRAi ≥ -1.0.
24. P2RY14 (P2Y purinoceptor 14) up-regulates the activity of GNAZ by binding.
  Evidence (PMID 31160049; Homo sapiens, HEK-293A cell; GPCR-Ga dataset): Here we systematically quantified ligand-induced interactions between 148 GPCRs and all 11 unique G alpha subunit C-termini. For each receptor, we probed chimeric G alpha subunit activation via a transforming growth factor-alpha (TGF alpha) shedding response in HEK293 cells lacking endogenous Gq/11- and G12/13- signaling.   We defined positive coupling if any member of the subfamily scored LogRAi ≥ -1 and negative coupling if all of the members scored LogRAi < -1 (Figure 3A-B). ROC analysis gives AUC = 0.78 (Figure S4A) when considering high-confidence known coupling data and suggested a threshold of LogRAi ≥ -1.0 for defining true couplings.   The score associated to this interaction has a LogRAi ≥ -1.0.
25. P2RY2 (P2Y purinoceptor 2) up-regulates the activity of GNAZ by binding.
  Evidence (PMID 35302493; Homo sapiens, HEK-293A cell; Subtype(s): Gz; Source: Bouvier; Cell line: HEK293T (Bouvier); % of 1' G protein subtype (GproteinDb merged): 94%): This study describes the development and validation of a genetically encoded ebBRET-based biosensor platform allowing live-cell mapping of GPCR-G protein coupling preferences covering 12 heterotrimeric G proteins. Profiling of 100 therapeutically relevant human GPCRs resulted in 1500 pathway-specific concentration-response curves and revealed a great diversity of coupling profiles ranging from exquisite selectivity to broad promiscuity.In our dataset, which is the first using unmodified GPCRs and Gα proteins (except for Gs), 29% of the receptors coupled to only one family, whereas others displayed more promiscuity by coupling to 2, 3, or 4 families (36%, 25%, and 10%, respectively).
26. P2RY4 (P2Y purinoceptor 4) up-regulates the activity of GNAZ by binding.
  Evidence (PMID 31160049; Homo sapiens, HEK-293A cell; GPCR-Ga dataset): Here we systematically quantified ligand-induced interactions between 148 GPCRs and all 11 unique G alpha subunit C-termini. For each receptor, we probed chimeric G alpha subunit activation via a transforming growth factor-alpha (TGF alpha) shedding response in HEK293 cells lacking endogenous Gq/11- and G12/13- signaling.   We defined positive coupling if any member of the subfamily scored LogRAi ≥ -1 and negative coupling if all of the members scored LogRAi < -1 (Figure 3A-B). ROC analysis gives AUC = 0.78 (Figure S4A) when considering high-confidence known coupling data and suggested a threshold of LogRAi ≥ -1.0 for defining true couplings.   The score associated to this interaction has a LogRAi ≥ -1.0.
27. P2RY6 (P2Y purinoceptor 6) up-regulates the activity of GNAZ by binding.
  Evidence (PMID 31160049; Homo sapiens, HEK-293A cell; GPCR-Ga dataset): Here we systematically quantified ligand-induced interactions between 148 GPCRs and all 11 unique G alpha subunit C-termini. For each receptor, we probed chimeric G alpha subunit activation via a transforming growth factor-alpha (TGF alpha) shedding response in HEK293 cells lacking endogenous Gq/11- and G12/13- signaling.   We defined positive coupling if any member of the subfamily scored LogRAi ≥ -1 and negative coupling if all of the members scored LogRAi < -1 (Figure 3A-B). ROC analysis gives AUC = 0.78 (Figure S4A) when considering high-confidence known coupling data and suggested a threshold of LogRAi ≥ -1.0 for defining true couplings.   The score associated to this interaction has a LogRAi ≥ -1.0.
28. PTAFR (Platelet-activating factor receptor) up-regulates the activity of GNAZ by binding.
  Evidence (PMID 31160049; Homo sapiens, HEK-293A cell; GPCR-Ga dataset): Here we systematically quantified ligand-induced interactions between 148 GPCRs and all 11 unique G alpha subunit C-termini. For each receptor, we probed chimeric G alpha subunit activation via a transforming growth factor-alpha (TGF alpha) shedding response in HEK293 cells lacking endogenous Gq/11- and G12/13- signaling.   We defined positive coupling if any member of the subfamily scored LogRAi ≥ -1 and negative coupling if all of the members scored LogRAi < -1 (Figure 3A-B). ROC analysis gives AUC = 0.78 (Figure S4A) when considering high-confidence known coupling data and suggested a threshold of LogRAi ≥ -1.0 for defining true couplings.   The score associated to this interaction has a LogRAi ≥ -1.0.
29. PTGER2 (Prostaglandin E2 receptor EP2 subtype) up-regulates the activity of GNAZ by binding.
  Evidence (PMID 35302493; Homo sapiens, HEK-293A cell; Subtype(s): Gz; Source: Bouvier; Cell line: HEK293T (Bouvier); % of 1' G protein subtype (GproteinDb merged): 53%): This study describes the development and validation of a genetically encoded ebBRET-based biosensor platform allowing live-cell mapping of GPCR-G protein coupling preferences covering 12 heterotrimeric G proteins. Profiling of 100 therapeutically relevant human GPCRs resulted in 1500 pathway-specific concentration-response curves and revealed a great diversity of coupling profiles ranging from exquisite selectivity to broad promiscuity.In our dataset, which is the first using unmodified GPCRs and Gα proteins (except for Gs), 29% of the receptors coupled to only one family, whereas others displayed more promiscuity by coupling to 2, 3, or 4 families (36%, 25%, and 10%, respectively).
30. PTGER3 (Prostaglandin E2 receptor EP3 subtype) up-regulates the activity of GNAZ by binding.
  Evidence (PMID 31160049; Homo sapiens, HEK-293A cell; GPCR-Ga dataset): Here we systematically quantified ligand-induced interactions between 148 GPCRs and all 11 unique G alpha subunit C-termini. For each receptor, we probed chimeric G alpha subunit activation via a transforming growth factor-alpha (TGF alpha) shedding response in HEK293 cells lacking endogenous Gq/11- and G12/13- signaling.   We defined positive coupling if any member of the subfamily scored LogRAi ≥ -1 and negative coupling if all of the members scored LogRAi < -1 (Figure 3A-B). ROC analysis gives AUC = 0.78 (Figure S4A) when considering high-confidence known coupling data and suggested a threshold of LogRAi ≥ -1.0 for defining true couplings.   The score associated to this interaction has a LogRAi ≥ -1.0.
  Evidence (PMID 35302493; Homo sapiens, HEK-293A cell; Subtype(s): Gz; Source: Bouvier; Cell line: HEK293T (Bouvier); % of 1' G protein subtype (GproteinDb merged): 100%): This study describes the development and validation of a genetically encoded ebBRET-based biosensor platform allowing live-cell mapping of GPCR-G protein coupling preferences covering 12 heterotrimeric G proteins. Profiling of 100 therapeutically relevant human GPCRs resulted in 1500 pathway-specific concentration-response curves and revealed a great diversity of coupling profiles ranging from exquisite selectivity to broad promiscuity.In our dataset, which is the first using unmodified GPCRs and Gα proteins (except for Gs), 29% of the receptors coupled to only one family, whereas others displayed more promiscuity by coupling to 2, 3, or 4 families (36%, 25%, and 10%, respectively).
31. PTGER4 (Prostaglandin E2 receptor EP4 subtype) up-regulates the activity of GNAZ by binding.
  Evidence (PMID 35302493; Homo sapiens, HEK-293A cell; Subtype(s): Gz; Source: Bouvier; Cell line: HEK293T (Bouvier); % of 1' G protein subtype (GproteinDb merged): 69%): This study describes the development and validation of a genetically encoded ebBRET-based biosensor platform allowing live-cell mapping of GPCR-G protein coupling preferences covering 12 heterotrimeric G proteins. Profiling of 100 therapeutically relevant human GPCRs resulted in 1500 pathway-specific concentration-response curves and revealed a great diversity of coupling profiles ranging from exquisite selectivity to broad promiscuity.In our dataset, which is the first using unmodified GPCRs and Gα proteins (except for Gs), 29% of the receptors coupled to only one family, whereas others displayed more promiscuity by coupling to 2, 3, or 4 families (36%, 25%, and 10%, respectively).
32. PTGFR (Prostaglandin F2-alpha receptor) up-regulates the activity of GNAZ by binding.
  Evidence (PMID 35302493; Homo sapiens, HEK-293A cell; Subtype(s): Gz; Source: Bouvier; Cell line: HEK293T (Bouvier); % of 1' G protein subtype (GproteinDb merged): 78%): This study describes the development and validation of a genetically encoded ebBRET-based biosensor platform allowing live-cell mapping of GPCR-G protein coupling preferences covering 12 heterotrimeric G proteins. Profiling of 100 therapeutically relevant human GPCRs resulted in 1500 pathway-specific concentration-response curves and revealed a great diversity of coupling profiles ranging from exquisite selectivity to broad promiscuity.In our dataset, which is the first using unmodified GPCRs and Gα proteins (except for Gs), 29% of the receptors coupled to only one family, whereas others displayed more promiscuity by coupling to 2, 3, or 4 families (36%, 25%, and 10%, respectively).
33. PTH1R (Parathyroid hormone/parathyroid hormone-related peptide receptor) up-regulates the activity of GNAZ by binding.
  Evidence (PMID 35302493; Homo sapiens, HEK-293A cell; Subtype(s): Gz; Source: Bouvier; Cell line: HEK293T (Bouvier); % of 1' G protein subtype (GproteinDb merged): 57%): This study describes the development and validation of a genetically encoded ebBRET-based biosensor platform allowing live-cell mapping of GPCR-G protein coupling preferences covering 12 heterotrimeric G proteins. Profiling of 100 therapeutically relevant human GPCRs resulted in 1500 pathway-specific concentration-response curves and revealed a great diversity of coupling profiles ranging from exquisite selectivity to broad promiscuity.In our dataset, which is the first using unmodified GPCRs and Gα proteins (except for Gs), 29% of the receptors coupled to only one family, whereas others displayed more promiscuity by coupling to 2, 3, or 4 families (36%, 25%, and 10%, respectively).
34. S1PR1 (Sphingosine 1-phosphate receptor 1) up-regulates the activity of GNAZ by binding.
  Evidence (PMID 31160049; Homo sapiens, HEK-293A cell; GPCR-Ga dataset): Here we systematically quantified ligand-induced interactions between 148 GPCRs and all 11 unique G alpha subunit C-termini. For each receptor, we probed chimeric G alpha subunit activation via a transforming growth factor-alpha (TGF alpha) shedding response in HEK293 cells lacking endogenous Gq/11- and G12/13- signaling.   We defined positive coupling if any member of the subfamily scored LogRAi ≥ -1 and negative coupling if all of the members scored LogRAi < -1 (Figure 3A-B). ROC analysis gives AUC = 0.78 (Figure S4A) when considering high-confidence known coupling data and suggested a threshold of LogRAi ≥ -1.0 for defining true couplings.   The score associated to this interaction has a LogRAi ≥ -1.0.
35. S1PR2 (Sphingosine 1-phosphate receptor 2) up-regulates the activity of GNAZ by binding.
  Evidence (PMID 31160049; Homo sapiens, HEK-293A cell; GPCR-Ga dataset): Here we systematically quantified ligand-induced interactions between 148 GPCRs and all 11 unique G alpha subunit C-termini. For each receptor, we probed chimeric G alpha subunit activation via a transforming growth factor-alpha (TGF alpha) shedding response in HEK293 cells lacking endogenous Gq/11- and G12/13- signaling.   We defined positive coupling if any member of the subfamily scored LogRAi ≥ -1 and negative coupling if all of the members scored LogRAi < -1 (Figure 3A-B). ROC analysis gives AUC = 0.78 (Figure S4A) when considering high-confidence known coupling data and suggested a threshold of LogRAi ≥ -1.0 for defining true couplings.   The score associated to this interaction has a LogRAi ≥ -1.0.
36. S1PR3 (Sphingosine 1-phosphate receptor 3) up-regulates the activity of GNAZ by binding.
  Evidence (PMID 31160049; Homo sapiens, HEK-293A cell; GPCR-Ga dataset): Here we systematically quantified ligand-induced interactions between 148 GPCRs and all 11 unique G alpha subunit C-termini. For each receptor, we probed chimeric G alpha subunit activation via a transforming growth factor-alpha (TGF alpha) shedding response in HEK293 cells lacking endogenous Gq/11- and G12/13- signaling.   We defined positive coupling if any member of the subfamily scored LogRAi ≥ -1 and negative coupling if all of the members scored LogRAi < -1 (Figure 3A-B). ROC analysis gives AUC = 0.78 (Figure S4A) when considering high-confidence known coupling data and suggested a threshold of LogRAi ≥ -1.0 for defining true couplings.   The score associated to this interaction has a LogRAi ≥ -1.0.
37. SSTR2 (Somatostatin receptor type 2) up-regulates the activity of GNAZ by binding.
  Evidence (PMID 35302493; Homo sapiens, HEK-293A cell; Subtype(s): Gz; Source: Bouvier; Cell line: HEK293T (Bouvier); % of 1' G protein subtype (GproteinDb merged): 100%): This study describes the development and validation of a genetically encoded ebBRET-based biosensor platform allowing live-cell mapping of GPCR-G protein coupling preferences covering 12 heterotrimeric G proteins. Profiling of 100 therapeutically relevant human GPCRs resulted in 1500 pathway-specific concentration-response curves and revealed a great diversity of coupling profiles ranging from exquisite selectivity to broad promiscuity.In our dataset, which is the first using unmodified GPCRs and Gα proteins (except for Gs), 29% of the receptors coupled to only one family, whereas others displayed more promiscuity by coupling to 2, 3, or 4 families (36%, 25%, and 10%, respectively).
38. TACR1 (Substance-P receptor) up-regulates the activity of GNAZ by binding.
  Evidence (PMID 31160049; Homo sapiens, HEK-293A cell; GPCR-Ga dataset): Here we systematically quantified ligand-induced interactions between 148 GPCRs and all 11 unique G alpha subunit C-termini. For each receptor, we probed chimeric G alpha subunit activation via a transforming growth factor-alpha (TGF alpha) shedding response in HEK293 cells lacking endogenous Gq/11- and G12/13- signaling.   We defined positive coupling if any member of the subfamily scored LogRAi ≥ -1 and negative coupling if all of the members scored LogRAi < -1 (Figure 3A-B). ROC analysis gives AUC = 0.78 (Figure S4A) when considering high-confidence known coupling data and suggested a threshold of LogRAi ≥ -1.0 for defining true couplings.   The score associated to this interaction has a LogRAi ≥ -1.0.
39. UTS2R (Urotensin-2 receptor) up-regulates the activity of GNAZ by binding.
  Evidence (PMID 31160049; Homo sapiens, HEK-293A cell; GPCR-Ga dataset): Here we systematically quantified ligand-induced interactions between 148 GPCRs and all 11 unique G alpha subunit C-termini. For each receptor, we probed chimeric G alpha subunit activation via a transforming growth factor-alpha (TGF alpha) shedding response in HEK293 cells lacking endogenous Gq/11- and G12/13- signaling.   We defined positive coupling if any member of the subfamily scored LogRAi ≥ -1 and negative coupling if all of the members scored LogRAi < -1 (Figure 3A-B). ROC analysis gives AUC = 0.78 (Figure S4A) when considering high-confidence known coupling data and suggested a threshold of LogRAi ≥ -1.0 for defining true couplings.   The score associated to this interaction has a LogRAi ≥ -1.0.
40. VIPR1 (Vasoactive intestinal polypeptide receptor 1) up-regulates the activity of GNAZ by binding.
  Evidence (PMID 35302493; Homo sapiens, HEK-293A cell; Subtype(s): Gz; Source: Bouvier; Cell line: HEK293T (Bouvier); % of 1' G protein subtype (GproteinDb merged): 64%): This study describes the development and validation of a genetically encoded ebBRET-based biosensor platform allowing live-cell mapping of GPCR-G protein coupling preferences covering 12 heterotrimeric G proteins. Profiling of 100 therapeutically relevant human GPCRs resulted in 1500 pathway-specific concentration-response curves and revealed a great diversity of coupling profiles ranging from exquisite selectivity to broad promiscuity.In our dataset, which is the first using unmodified GPCRs and Gα proteins (except for Gs), 29% of the receptors coupled to only one family, whereas others displayed more promiscuity by coupling to 2, 3, or 4 families (36%, 25%, and 10%, respectively).
41. PAK1 (Serine/threonine-protein kinase PAK 1) up-regulates GNAZ by phosphorylation at Ser16 (EKEAARRsRRIDRHL).
  Evidence (PMID 9166747; Homo sapiens, kidney): Phosphorylation of either ser(16) by pak1 or ser(27) by pkc decreased the affinity of galpha(z) for gbetagamma;phosphorylation of both residues by pkc caused no further effect. Pak1 thus regulates galpha(z) function by attenuating the inhibitory effects of both gaps and gbetagamma.
42. PRKCA (Protein kinase C alpha type) up-regulates GNAZ by phosphorylation at Ser27 (DRHLRSEsQRQRREI), Ser16 (EKEAARRsRRIDRHL).
  Evidence (PMID 9166747; Homo sapiens, kidney): Functional role of amino-terminal serine16 and serine27 of g alphaz in receptor and effector coupling.
43. RAP1GAP (Rap1 GTPase-activating protein 1) down-regulates the activity of GNAZ by binding.
  Evidence (PMID 10593970; Homo sapiens, HEK-293 cell): Biochemical analysis using purified recombinant proteins revealed that the physical interaction between Gaz and Rap1GAP blocks the ability of RGSs (regulators of G protein signaling) to stimulate GTP hydrolysis of the a subunit, and also attenuates the ability of activated Gaz to inhibit adenylyl cyclase.
44. PRKCD (Protein kinase C delta type) acts, with unknown effect, on GNAZ by phosphorylation at Ser27 (DRHLRSEsQRQRREI).
  Evidence (PMID 8429024; Homo sapiens): Gz alpha variants containing selected substitutions of alanine for serine residues were expressed in human kidney 293 cells, and the ability of each to be phosphorylated in response to phorbol 12-myristate 13-acetate was examined. A focus was placed on Ser25 and Ser27, the 2 serine residues within a sequence of Gz alpha used to obtain a phosphorylation-sensitive antibody. The results demonstrate that Ser27 is the primary site of phosphorylation. Conversion of Ser27 to an alanine resulted in a 65% decrease in incorporation of [32P] phosphate; conversion of Ser25 had no effect.